EC 4.1.99.14: spore photoproduct lyase (BRENDA) (part 2 of 2)
pH optimum in Clostridium acetobutylicum: 7.5 (assay at) [Silver 2010, Ghose 2014]; 7 (assay at) [Yang 2017c]
Temperature optimum in Clostridium acetobutylicum: 30 °C (assay at) [Silver 2010]; 25 °C (assay at) [Ghose 2014]; 22 °C (assay at room temperature) [Yang 2017c]
Cloning in Clostridium acetobutylicum: overexpression in Escherichia coli [Chandra 2009]; gene splB, functional expression of His6-tagged enzyme in Escherichia coli Tuner(DE3)pLysS [Silver 2010]; heterologously expressed in Escherichia coli as a His-tagged fusion protein [Silver 2010]; gene splB, recombinant expression of N-terminally His6-tagged enzyme in Escherichia coli strain Tuner(DE3)-pLysS [Ghose 2014]; gene splB, recombinant expression of N-terminal His6-tagged enzyme in Escherichia coli strain Tuner(DE3)pLysS [Silver 2014]; gene splB, recombinant expression of His-tagged enzyme in Escherichia coli strain BL21(DE3) from plasmid pDB 1282 that confers ampicillin resistance and harbors an Escherichia coli operon that is involved in the biosynthesis of FeS clusters, it may facilitate incorporation of the FeS clusters into the apoprotein of SPL [Yang 2017c]
Purification in Clostridium acetobutylicum: recombinant His-tagged enzyme from Escherichia coli Tuner(DE3)pLysS by nickel affinity chromatography to homogeneity [Silver 2010]; using a HisTrap HP 5-mL column [Silver 2010]; recombinant N-terminally His6-tagged enzyme from Escherichia coli strain Tuner(DE3)-pLysS by nickel affinity chromatography, dialysis under anaerobic conditions, and ultrafiltration [Ghose 2014]; recombinant N-terminal His6-tagged enzyme from Escherichia coli strain Tuner(DE3)pLysS by nickel affinity chromatography, anaerobic dialysis, and ultrafiltration [Silver 2014]
Names used in Clostridium acetobutylicum: SPL [Sun 1994, Chandra 2009, Ghose 2014, Yang 2017c, Berteau 2017]; spore photoproduct lyase [Sun 1994, Silver 2010]; SP lyase [Chandra 2009, Silver 2010, Berteau 2017]; SP lyase is a member of the radical S-adenosyl-L-methionine superfamily of enzymes [Silver 2010]; SplB [Ghose 2014, Silver 2014, Yang 2017c]; SPL(Ca) [Yang 2017c]; Ca SP lyase [Berteau 2017]

Protein in Geobacillus thermodenitrificans: studied in [Kneuttinger 2013]; GTNG_2348 (A4IQU1) (gene GTNG_2348) [Benjdia 2012]; GTNG_2348 (A4IQU1) [Benjdia 2014, BRENDA reference 748201, Berteau 2017]
Reaction and mechanism in Geobacillus thermodenitrificans: (5R)-5,6-dihydro-5-(thymidin-7-yl)thymidine (in double-helical DNA) = thymidylyl-(3'->5')-thymidylate (in double-helical DNA) (reaction mechanism, two different routes, overview) [Kneuttinger 2013]; (5R)-5,6-dihydro-5-(thymidin-7-yl)thymidine (in double-helical DNA) = thymidylyl-(3'->5')-thymidylate (in double-helical DNA) (the enzyme catalyzes the spore photoproduct repair reaction and combines specific features of radical S-adenosyl-L-methionine and DNA repair enzymes to enable a complex radical-based repair reaction to take place) [Benjdia 2012]; (5R)-5,6-dihydro-5-(thymidin-7-yl)thymidine (in double-helical DNA) = thymidylyl-(3'->5')-thymidylate (in double-helical DNA) (SPL is a radical S-adenosylmethionine (SAM) enzyme, reaction mechanism, detailed overview. Radicals are quenched to close the catalytic cycle. The characteristic CXXXCXXC motif is involved in catalysis, although other tri-cysteine motifs may also facilitate this radical chemistry. Enzyme SPL directly directly reverts SP thymine photodimer. The conserved solvent-accessible cysteine 140 is the intrinsic hydrogen atom donor) [BRENDA reference 748201]; (5R)-5,6-dihydro-5-(thymidin-7-yl)thymidine (in double-helical DNA) = thymidylyl-(3'->5')-thymidylate (in double-helical DNA) (SPL is a radical S-adenosylmethionine (SAM) enzyme, via a 3'-thymine allylic radical intermediate, reaction mechanism, detailed overview) [Berteau 2017]
Natural substrates and products in Geobacillus thermodenitrificans: (5R)-5,6-dihydro-5-(thymidin-7-yl)thymidine -> thymidylyl-(3'-5')-thymidylate (the enzyme establishes a complex radical transfer cascade and creates a cysteine and a tyrosyl radical dyade to establish repair. This allows the enzyme to solve topological and energetic problems associated with the radical based repair reaction) [Kneuttinger 2013]; (5R)-5,6-dihydro-5-(thymidin-7-yl)thymidine -> thymidylyl-(3'->5')-thymidylate (in double-helical DNA) [Benjdia 2014, BRENDA reference 748201, Berteau 2017]; DNA conformation during in vivo repair and dinucleotide SP TpT flipping process, overview [BRENDA reference 748201]
Substrates and products in Geobacillus thermodenitrificans: 5-(alpha-thyminyl)-5,6-dihydrothymidine -> thymidylyl-(3'-5')-thymidylate (the enzyme repairs 5-(alpha-thyminyl)-5,6-dihydrothymidine in DNA) [Kneuttinger 2013]; activity of the reconstituted wild-type enzyme and the enzyme mutants is measured using a 13-mer oligonucleotide containing the dinucleoside SP (5'-CAGCGGT-TGCAGG-3') as substrate, mass spectrometric poduct analysis, overview. The repair of the SP containing DNA leads to two oligonucleotides: the 7 mer (5'-CAGCGGT-3') and the 6 mer (5'-TGCAGG-3') [Benjdia 2014]
Cofactors in Geobacillus thermodenitrificans: S-adenosyl-L-methionine (a radical SAM enzyme) [Kneuttinger 2013]; S-adenosyl-L-methionine (a radical S-adenosyl-L-methionine enzyme that uses a [4Fe-4S]1+ cluster and S-adenosyl-L-methionine to initiate the repair reaction) [Benjdia 2012]; S-adenosyl-L-methionine (SPL is a radical SAM enzyme) [Benjdia 2014, BRENDA reference 748201, Berteau 2017]; [4Fe-4S] cluster [Benjdia 2014]; [4Fe-4S] cluster (SPL is an iron-sulfur enzyme) [BRENDA reference 748201, Berteau 2017]
Metals and ions in Geobacillus thermodenitrificans: Fe2+ (contains a [4Fe-4S] cluster) [Kneuttinger 2013]; Fe2+ (the enzyme uses a [4Fe-4S]1+ cluster and S-adenosyl-L-methionine to initiate the repair reaction) [Benjdia 2012]; Fe2+ ([4Fe-4S] cluster) [Benjdia 2014]; Fe2+ ([4Fe-4S] cluster, SPL is an iron-sulfur enzyme) [BRENDA reference 748201]
KM in Geobacillus thermodenitrificans: 0.0009 mM for 5-(alpha-thyminyl)-5,6-dihydrothymidine (wild-type enzyme, pH and temperature not specified in the publication) [Kneuttinger 2013]; 0.0011 mM for 5-(alpha-thyminyl)-5,6-dihydrothymidine (mutant C140A, pH and temperature not specified in the publication) [Kneuttinger 2013]; 0.0113 mM for 5-(alpha-thyminyl)-5,6-dihydrothymidine (mutant Y98F, pH and temperature not specified in the publication) [Kneuttinger 2013]
Function in Geobacillus thermodenitrificans: residues Cys140 and Tyr98 are important for establishing catalytic turnover. While the allyl radical is situated and reduced at the 3'-side, transfer of the radical center back to the 5'-dAdoH requires moving the radical back to the 50-part in the active side over a distance of roughly 10 A. This creates next to a topological problem also an energetic obstacle, because regeneration of the adenosyl radical by the thiyl radical would be endothermic. The enzyme uses a further tyrosyl radical intermediate to solve the energetic and topological problem [Kneuttinger 2013]; evolution (unlike DNA photolyases, EC 4.1.99.3, SP lyase belongs to the emerging superfamily of radical S-adenosyl-L-methionine (SAM) enzymes) [Benjdia 2012]; active site structure, DNA lesion recognition, and substrate binding which involve a beta-hairpin structure, overview. S-adenosyl-L-methionine and a conserved cysteine residue are perfectly positioned in the active site for hydrogen atom abstraction from the dihydrothymine residue of the lesion and donation to the alpha-thyminyl radical moiety, respectively. Structure comparison of wild-type and C140 mutant enzymes, overview [Benjdia 2012]; physiological function (the radical SAM enzyme, spore photoproduct lyase, requires an H-atom transfer (HAT) pathway to catalyze DNA repair) [Benjdia 2014]; evolution (the enzyme is a member of the radical SAM superfamily, which is defined by the characteristic CXXXCXXC motif) [BRENDA reference 748201]; active site structure of Gt SPL in complex with substrate and S-adenosyl-L-methionine, Cys140, Tyr96, and Tyr98 are active site residues, overview [BRENDA reference 748201]; physiological function (spore photoproduct lyase (SPL) repairs 5-thyminyl-5,6-dihydrothymine, a thymine dimer that is also called the spore photoproduct (SP), in germinating endospores. SPL is a radical S-adenosylmethionine (SAM) enzyme, utilizing the 5'-deoxyadenosyl radical generated by SAM reductive cleavage reaction to revert SP to two thymine residues) [BRENDA reference 748201]; evolution (the enzyme is a member of the radical SAM superfamily, but SP lyase is the only known radical SAM enzyme to date catalyzing DNA repair. Cys74 in Ca SP lyase occupies a critical location similar to Cys140 in Gt SP lyase) [Berteau 2017]; malfunction (contrary to the C140A mutant, the double mutant repaires the DNA lesion without generating DNA adducts. Furthermore, in the crystal structure, the mutant S76C is shown to be at 4.1 A from the methylene bridge of SP which is a shorter distance than the one reported for the wild-type enzyme) [Berteau 2017]
Function in Geobacillus thermodenitrificans: the catalytic the cysteine residue is localized in a loop within the active site and in a very close proximity to the substrate at a distance of 4.5 A from the methylene bridge of the SP dimer [Berteau 2017]
Variants in Geobacillus thermodenitrificans: C140A (site-directed mutagenesis, the mutant still shows catalytic turnover, but reduced activity, due to a replacement of the thiyl radical by a thermodynamically comparable glycyl radical16 in the catalytic cycle) [Kneuttinger 2013]; C140G (site-directed mutagenesis, the mutant still shows catalytic turnover, but reduced activity, due to a replacement of the thiyl radical by a thermodynamically comparable glycyl radical16 in the catalytic cycle) [Kneuttinger 2013]; Y98F (the mutant shows in addition a reduced substrate binding affinity, which indicates that the phenolic hydroxyl group is important to organize the substrate in the active site) [Kneuttinger 2013]; C140A (site-directed mutagenesis, the mutant shows a similar protein and substrate binding structure compared to the wild-type enzyme, but 2.5fold reduced repair activity) [Benjdia 2012]; C140S (site-directed mutagenesis, the mutant shows a similar protein and substrate binding structure compared to the wild-type enzyme, but reduced repair activity) [Benjdia 2012]; C140A (site-directed mutagenesis) [Benjdia 2014]; C140A/S76C (site-directed mutagenesis) [Benjdia 2014]; by rational engineering, the enzyme's HAT pathway is rewired. Possible development of improved catalysts based on the radical SAM enzyme scaffold [Benjdia 2014]; C140A (site-directed mutagenesis, mutant enzyme activity analysis using an SP dinucleoside and an SP-containing oligonucleotide) [Berteau 2017]; C140A/S76C (site-directed mutagenesis, contrary to the C140A mutant, the double mutant repaires the DNA lesion without generating DNA adducts. Furthermore, in the crystal structure, the mutant S76C is shown to be at 4.1 A from the methylene bridge of SP which is a shorter distance than the one reported for the wild-type enzyme) [Berteau 2017]; C140S (site-directed mutagenesis, mutant enzyme activity analysis using an SP dinucleoside and an SP-containing oligonucleotide) [Berteau 2017]
Subunits in Geobacillus thermodenitrificans: enzyme secondary structure comparisons using the crystal structures of the substrate-free wild-type SP lyase from Geobacillus thermodenitrificans, PDB ID 4FHC, of enzyme mutant C140A mutant (PDB code 4FHF), and the enzyme double mutant SP lyase [Benjdia 2014]
pH optimum in Geobacillus thermodenitrificans: 8 (assay at) [Benjdia 2012, Benjdia 2014]
Temperature optimum in Geobacillus thermodenitrificans: 22 °C (assay at room temperature) [Benjdia 2012]; 25 °C (assay at) [Benjdia 2014]
Crystal structure in Geobacillus thermodenitrificans: purified wild-type and mutant enzymes in complex with the S-adenosyl-L-methionine cofactor and the [4Fe-4S] cluster, hanging drop vapor diffusion method, using 70 mM octanoyl-N-hydroxyethylglucamide and a reservoir solution containing 200 mM lithium sulfate, 100 mM Tris-HCl, pH 9.0, and 19-27% w/v PEG 8000., 20°C, cryoprotection of crystals by 3 mM dithiothreithol, 500 mM NaCl, and 15% v/v ethylene glycol in mother liquor, X-ray diffraction structure determination and analysis at 2.0-2.1 A resolution [Benjdia 2012]; purified recombinant reconstituted C140A/S76C mutant SP lyase, hanging drop vapor diffusion method, the enzyme is incubated with Se-SAM, crystallization in the presence of 70 mM octanoyl-N-hydroxyethylglucamide and mixing with a reservoir solution containing 200 mM lithium sulfate, 100 mM Tris-HCl, pH 9.0, and 19-27% w/v PEG 8000 under anaerobic conditions, 20°C, X-ray diffraction structure determination and analysis at 2.1-2.6 A resolution [Benjdia 2014]
Cloning in Geobacillus thermodenitrificans: gene GTNG_2348, expression of His6-tagged native and selenomethionine-labeled wild-type enzyme and His6-tagged mutant enzymes in Escherichia coli strain BL21(DE3) [Benjdia 2012]; gene GTNG_2348, sequence comparisons, recombinant expression of His-tagged wild-type and mutant enzymes in Escherichia coli strain BL21(DE3) [Benjdia 2014]
Purification in Geobacillus thermodenitrificans: recombinant wild-type, selenomethionine-labeled, and mutant His6-tagged enzymes from Escherichia coli strain BL21(DE3) by nickel and heparin affinity chromatography [Benjdia 2012]; recombinant His-tagged wild-type and mutant enzymes from Escherichia coli strain BL21(DE3) by nickel affinity and heparin affinity chromatography. The iron-sulfur cluster of the purified proteins is then reconstituted [Benjdia 2014]
Names used in Geobacillus thermodenitrificans: SPL [Kneuttinger 2013, BRENDA reference 748201, Berteau 2017]; spore photoproduct lyase [Kneuttinger 2013]; SP lyase [Benjdia 2012, Benjdia 2014, Berteau 2017]; Gt SP lyase [Benjdia 2014, Berteau 2017]; GTNG_2348 [Benjdia 2014]; Gt SPL [BRENDA reference 748201]

Protein in Geobacillus stearothermophilus: gene splG [Pieck 2006]; A0A0E0TDM3 (DSM 22) [Heil 2011]
Natural substrates and products in Geobacillus stearothermophilus: 5,6-dihydro-5-(thymidin-7-yl)thymidine (in double helical DNA) -> thymidylyl-(3'-5')-thymidylate (in DNA) [Pieck 2006]
Substrates and products in Geobacillus stearothermophilus: (5R)-5,6-dihydro-5-(thymidin-7-yl)thymidine (in double helical DNA) + S-adenosyl-L-methionine + 2 H+ -> thymidylyl-(3'-5')-thymidylate (in DNA) + 5'-deoxyadenosine + L-methionine (assay with a synthetic dinucleotide SP lesion substrate and with smallDNAsingle strands, which contain one SP lesion at a defined site) [Pieck 2006]; (5S)-5,6-dihydro-5-(thymidin-7-yl)thymidine (in double helical DNA) -> thymidylyl-(3'-5')-thymidylate (in DNA) (assay with a synthetic dinucleotide SP lesion substrate and with smallDNAsingle strands, which contain one SP lesion at a defined site) [Pieck 2006]; synthesis and DNA incorporation of a DNA SP lesion analogue lacking the phosphodiester backbone is reported. Repair studies show that the 5'-3' (5R) analogue, incorporated in oligonucleotides, is efficiently repaired [Heil 2011]
Cofactors in Geobacillus stearothermophilus: S-adenosyl-L-methionine [Pieck 2006]
Metals and ions in Geobacillus stearothermophilus: Fe2+ (iron-sulfur protein, the aerobically purified apo-SplG forms a homodimer, which contains one [4Fe-4S] cluster per monomer unit after reconstitution to the holoform) [Pieck 2006]
Inhibitors (-) in Geobacillus stearothermophilus: aza-S-adenosyl-L-methionine (complete inhibition) [Pieck 2006]
Specific activity in Geobacillus stearothermophilus: 2.6 µmol/min/mg (purified recombinant enzyme, pH and temperature not specified in the publication) [Pieck 2006]
Subunits in Geobacillus stearothermophilus: homodimer (the aerobically purified recombinant apo-SplG forms a homodimer, which contains one [4Fe-4S] cluster permonomerunit after reconstitution to the holoform, secondary SplG structure, overview) [Pieck 2006]
Temperature optimum in Geobacillus stearothermophilus: 20 °C (assay at) [Heil 2011]; 37 °C (assay at) [Heil 2011]
Cloning in Geobacillus stearothermophilus: functional expression of N-terminally His6-tagged enzyme in Escherichia coli strain pLysS (DE3) [Pieck 2006]; expressed in Escherichia coli as a His-tagged fusion protein [Heil 2011]
Purification in Geobacillus stearothermophilus: recombinant His6-tagged enzyme from Escherichia coli strain pLysS (DE3) by nickel affinity chromatography and gel filtration [Pieck 2006]; using Ni-NTA chromatography [Heil 2011]
Renaturation in Geobacillus stearothermophilus: for reconstitution of the holoenzyme with [4Fe-4S]-cluster, the recombinant apo-SplG is dissolved in 0.8 ml of reconstitution buffer containing 50 mM Tris-HCl, pH 8.0, and 5mM DTT, for 0.5 h, followed by the addition of FeCl2 and Na2S to a final concentration of 100M. The SplG is then incubated anaerobically for 16 h at 4 °C [Pieck 2006]
Names used in Geobacillus stearothermophilus: the thermophilic spore photoproduct lyase belongs to the family of radical S-adenosylmethionine enzymes [Pieck 2006]; SplG [Pieck 2006, Heil 2011]

Protein in Bacillus subtilis 168: gene splB [Yang 2012, Yang 2013, Li 2012]; splB (P37956) [Yang 2017a, Yang 2017b, BRENDA reference 748201, Berteau 2017]
Natural substrates and products in Bacillus subtilis 168: (5R)-5,6-dihydro-5-(thymidin-7-yl)thymidine -> thymidylyl-(3'->5')-thymidylate [Yang 2012, Yang 2013, Li 2012]; (5R)-5,6-dihydro-5-(thymidin-7-yl)thymidine -> thymidylyl-(3'->5')-thymidylate (in double-helical DNA) [Yang 2017a, Yang 2017b, BRENDA reference 748201, Berteau 2017]; DNA conformation during in vivo repair and dinucleotide SP TpT flipping process, overview [BRENDA reference 748201]
Substrates and products in Bacillus subtilis 168: (5R)-5,6-dihydro-5-(thymidin-7-yl)thymidine -> thymidylyl-(3'->5')-thymidylate (the reaction is highly stereo-selective) [Yang 2012]; (5R)-5,6-dihydro-5-(thymidin-7-yl)thymidine -> thymidylyl-(3'->5')-thymidylate (i.e. spore photoproduct, an in situ monomerization) [Li 2012]; the enzyme recognizes and repairs a range of spore photoproduct containing DNA substrates, ranging from dinucleotide and dinucleoside spore photoproduct to spore photoproduct containing single- and double-stranded DNA. The fastest reaction rate employs a single-stranded spore photoproduct containing GGSPGG 6-mer as the substrate, while the double-stranded spore photoproduct-containing plasmid DNA also supports a fast repair reaction [Li 2012]; SP-containing (prepared via UV irradiation) pUC 18 plasmid or Escherichia coli genomic DNA is used as the substrate, or synthesized SP TpT or SP TT-containing 10-mer, 13-mer and 20-mer ss/ds oligonucleotides are used. Stable isotope dilution mass spectrometry (SID-MRM-MS) substrate and product analysis, enzyme substrate specificity and activity analysis, overview. Spore photoproduct within DNA is a surprisingly poor substrate for its designated repair enzyme, the spore photoproduct lyase. Minor DNA conformational changes induced by SP TpT may explain low SPL activity in vitro. Slow SP TT repair may also be due to small conformational changes [Yang 2017a]

Protein in Geobacillus thermodenitrificans NG80-2: GTNG_2348 (A4IQU1) (gene GTNG_2348) [Benjdia 2012]; GTNG_2348 (A4IQU1) [Benjdia 2014, BRENDA reference 748201, Berteau 2017]
Natural substrates and products in Geobacillus thermodenitrificans NG80-2: (5R)-5,6-dihydro-5-(thymidin-7-yl)thymidine -> thymidylyl-(3'->5')-thymidylate (in double-helical DNA) [Benjdia 2014, BRENDA reference 748201, Berteau 2017]; DNA conformation during in vivo repair and dinucleotide SP TpT flipping process, overview [BRENDA reference 748201]
Substrates and products in Geobacillus thermodenitrificans NG80-2: activity of the reconstituted wild-type enzyme and the enzyme mutants is measured using a 13-mer oligonucleotide containing the dinucleoside SP (5'-CAGCGGT-TGCAGG-3') as substrate, mass spectrometric poduct analysis, overview. The repair of the SP containing DNA leads to two oligonucleotides: the 7 mer (5'-CAGCGGT-3') and the 6 mer (5'-TGCAGG-3') [Benjdia 2014]

Protein in Clostridium acetobutylicum ATCC 824D: gene splB [Silver 2010]
Natural substrates and products in Clostridium acetobutylicum ATCC 824D: (5R)-5,6-dihydro-5-(thymidin-7-yl)thymidine (in double helical DNA) + S-adenosyl-L-methionine + 2 H+ -> thymidylyl-(3'-5')-thymidylate (in DNA) + 5'-deoxyadenosine + L-methionine [Silver 2010]
Substrates and products in Clostridium acetobutylicum ATCC 824D: (5R)-5,6-dihydro-5-(thymidin-7-yl)thymidine (in double helical DNA) + S-adenosyl-L-methionine + 2 H+ -> thymidylyl-(3'-5')-thymidylate (in DNA) + 5'-deoxyadenosine + L-methionine (the reduced enzyme rapidly and completely repairs the 5R-diastereomer of a synthetic dinucleotide SP, whereas no repair occurs with the 5S-diastereomer) [Silver 2010]; (5R)-5,6-dihydro-5-(thymidin-7-yl)thymidine + S-adenosyl-L-methionine -> thymidylyl-(3'->5')-thymidylate + 5'-deoxyadenosine + L-methionine (no repair is observed for the (5S) diasteroisomer) [Silver 2010]

Protein in Clostridium acetobutylicum ATCC 824 / DSM 792 / JCM 1419 / LMG 5710 / VKM B-1787: splB (Q97L63) [Ghose 2014, Silver 2014, Yang 2017c, Berteau 2017]
Natural substrates and products in Clostridium acetobutylicum ATCC 824 / DSM 792 / JCM 1419 / LMG 5710 / VKM B-1787: (5R)-5,6-dihydro-5-(thymidin-7-yl)thymidine -> thymidylyl-(3'->5')-thymidylate (in double-helical DNA) [Ghose 2014, Silver 2014, Yang 2017c, Berteau 2017]
Substrates and products in Clostridium acetobutylicum ATCC 824 / DSM 792 / JCM 1419 / LMG 5710 / VKM B-1787: solution phase dynamics of the DNA repair enzyme spore photoproduct lyase as probed by H/D exchange with HDX as a probe to explore the solution phase conformational dynamics in SPL upon binding to undamaged DNA and dinucleotide 5R-SPTpT and dinucleoside 5R-SP substrates. A 6-mer oligonucleotide, 5'-GCAAGT-3', is used as substrate, which is cleaved to and complement 5'-ACT and TGC-3', overview. Mass spectrometric substrate and product analyses. Enzyme SPL has low affinity for substrate or DNA in the absence of S-adenosyl-L-methionine [Ghose 2014]; substrate and product analysis by mass spectrometry [Yang 2017c]

References:
[Sun 1994] Sun, Y.; Palasingam, K.; Nicholson, W.L. High-pressure liquid chromatography assay for quantitatively monitoring spore photoproduct repair mediated by spore photoproduct lyase during germination of uv-irradiated Bacillus subtilis spores (1994), Anal. Biochem., 221, 61-65.
[Pieck 2006] Pieck, J.C.; Hennecke, U.; Pierik, A.J.; Friedel, M.G.; Carell, T. Characterization of a new thermophilic spore photoproduct lyase from Geobacillus stearothermophilus (SplG) with defined lesion containing DNA substrates (2006), J. Biol. Chem., 281, 36317-36326.
[Chandra 2009] Chandra, T.; Silver, S.C.; Zilinskas, E.; Shepard, E.M.; Broderick, W.E.; Broderick, J.B. Spore photoproduct lyase catalyzes specific repair of the 5R but not the 5S spore photoproduct (2009), J. Am. Chem. Soc., 131, 2420-2421.
[Heil 2011] Heil, K.; Kneuttinger, A.C.; Schneider, S.; Lischke, U.; Carell, T. Crystal structures and repair studies reveal the identity and the base-pairing properties of the UV-induced spore photoproduct DNA lesion (2011), Chemistry, 17, 9651-9657.
[Silver 2010] Silver, S.C.; Chandra, T.; Zilinskas, E.; Ghose, S.; Broderick, W.E.; Broderick, J.B. Complete stereospecific repair of a synthetic dinucleotide spore photoproduct by spore photoproduct lyase (2010), J. Biol. Inorg. Chem., 15, 943-955.
[Yang 2012] Yang, L.; Lin, G.; Nelson, R.S.; Jian, Y.; Telser, J.; Li, L. Mechanistic studies of the spore photoproduct lyase via a single cysteine mutation (2012), Biochemistry, 51, 7173-7188.
[Yang 2013] Yang, L.; Nelson, R.S.; Benjdia, A.; Lin, G.; Telser, J.; Stoll, S.; Schlichting, I.; Li, L. A radical transfer pathway in spore photoproduct lyase (2013), Biochemistry, 52, 3041-3050.
[Li 2012] Li, L. Mechanistic studies of the radical SAM enzyme spore photoproduct lyase (SPL) (2012), Biochim. Biophys. Acta, 1824, 1264-1277.
[Kneuttinger 2013] Kneuttinger, A.C.; Heil, K.; Kashiwazaki, G.; Carell, T. The radical SAM enzyme spore photoproduct lyase employs a tyrosyl radical for DNA repair (2013), Chem. Commun. (Camb. ), 49, 722-724.
[Benjdia 2012] Benjdia, A.; Heil, K.; Barends, T.R.; Carell, T.; Schlichting, I. Structural insights into recognition and repair of UV-DNA damage by spore photoproduct lyase, a radical SAM enzyme (2012), Nucleic Acids Res., 40, 9308-9318.
[Benjdia 2014] Benjdia, A.; Heil, K.; Winkler, A.; Carell, T.; Schlichting, I. Rescuing DNA repair activity by rewiring the H-atom transfer pathway in the radical SAM enzyme, spore photoproduct lyase (2014), Chem. Commun. (Camb.), 50, 14201-14204 .
[Yang 2017a] Yang, L.; Jian, Y.; Setlow, P.; Li, L. Spore photoproduct within DNA is a surprisingly poor substrate for its designated repair enzyme-The spore photoproduct lyase (2017), DNA Repair, 53, 31-42 .
[Ghose 2014] Ghose, S.; Hilmer, J.K.; Bothner, B.; Broderick, J.B. Solution phase dynamics of the DNA repair enzyme spore photoproduct lyase as probed by H/D exchange (2014), FEBS Lett., 588, 3023-3029 .
[Yang 2017b] Yang, L.; Li, L. Insights into the activity change of spore photoproduct lyase induced by mutations at a peripheral glycine residue (2017), Front. Chem., 5, 14 .
[BRENDA reference 748201] BRENDA reference 748201 
[Silver 2014] Silver, S.C.; Gardenghi, D.J.; Naik, S.G.; Shepard, E.M.; Huynh, B.H.; Szilagyi, R.K.; Broderick, J.B. Combined Moessbauer spectroscopic, multi-edge X-ray absorption spectroscopic, and density functional theoretical study of the radical SAM enzyme spore photoproduct lyase (2014), J. Biol. Inorg. Chem., 19, 465-483 .
[Yang 2017c] Yang, L.; Adhikari, J.; Gross, M.L.; Li, L. Kinetic isotope effects and hydrogen/deuterium exchange reveal large conformational changes during the catalysis of the Clostridium acetobutylicum spore photoproduct lyase (2017), Photochem. Photobiol., 93, 331-342 .
[Berteau 2017] Berteau, O.; Benjdia, A. DNA repair by the radical SAM enzyme spore photoproduct lyase from biochemistry to structural investigations (2017), Photochem. Photobiol., 93, 67-77 .